MNXR171970: rRNA small subunit aminocarboxypropyltransferase

Reaction: an N(1)-methylpseudouridine in rRNA (MNXM1090335) + S-adenosyl-L-methionine (MNXM1363767) = N(1)-methyl-N(3)-[(3S)-3-amino-3-carboxypropyl]pseudouridine in rRNA (MNXM1091226) + S-methyl-5'-thioadenosine (MNXM1101977)
Not balanced or not checked.
Compounds:
- an N(1)-methylpseudouridine in rRNA (MNXM1090335; rheaG:11634)
- S-adenosyl-L-methionine (MNXM1363767; chebi:59789), C15H23N6O5S, charge 1, SMILES C[S+](CC[C@H]([NH3+])C(=O)[O-])C[C@H]1O[C@@H](N2C=NC3=C2N=CN=C3N)[C@H](O)[C@@H]1O
- N(1)-methyl-N(3)-[(3S)-3-amino-3-carboxypropyl]pseudouridine in rRNA (MNXM1091226; rheaG:16310)
- S-methyl-5'-thioadenosine (MNXM1101977; chebi:17509), C11H15N5O3S, charge 0, SMILES CSC[C@H]1O[C@@H](N2C=NC3=C2N=CN=C3N)[C@H](O)[C@@H]1O
EC numbers: 2.5.1.157 (rRNA small subunit aminocarboxypropyltransferase)

The same reaction in each source database:
- Rhea 63296: an N(1)-methylpseudouridine in rRNA + S-adenosyl-L-methionine = N(1)-methyl-N(3)-[(3S)-3-amino-3-carboxypropyl]pseudouridine in rRNA + S-methyl-5'-thioadenosine + H(+)
